Schematic representation of oxidative stress metabolism and regulatory network in C
Characterization of the oxidative stress stimulon and PerR regulon of Campylobacter jejuni. Kiran Palyada, et al. BMC Genomics. 2009;10:481-481. PMC2772861, F5

Schematic representation of oxidative stress metabolism and regulatory network in C. jejuni. The oxidants are highlighted in red; the anti-oxidant proteins are boxed in blue; and the transcriptional regulators, Fur and PerR, are boxed in green and gray, respectively. SodB catalyzes the dismutation of superoxide anion (.O2) to hydrogen peroxide (H2O2). KatA reduces H2O2 to water and oxygen. AhpC catalyzes the reduction of organic hydroperoxide (ROOH) and H2O2 to their corresponding alcohols. Note that H2O2 reduction is primarily catalyzed by KatA (blue arrow) and secondarily by AhpC (dashed blue arrow). Intracellular iron reacts with H2O2 and ROOH to produce hydroxyl radicals (.OH) and alkoxyl radicals (RO.), the two most toxic ROS. Fe2+-Fur is the primary repressor of iron-acquisition pathways (green lines), including ChuABCD, and is the secondary repressor of KatA (dashed green line). Fe2+-PerR is the primary repressor of KatA and AhpC (gray lines), and the secondary repressor of ChuABCD (dashed gray line). H2O2 disrupts the ability of PerR to act as a repressor. Iron represses PerR through an unidentified pathway. Heme is transported by ChuABCD and is required for KatA activity.
